Recon3D: Arginine and proline metabolism
Organism: Homo sapiens
40 reactions and 33 genes.

1. Adenosylmethionine decarboxylase, EC 4.1.1.50
   S-Adenosyl-L-methionine + H+ → S-Adenosylmethioninamine + CO2  (cytosol)
   Genes: AMD1

2. Arginine decarboxylase, mitochondrial, EC 4.1.1.19
   L-Arginine + H+ → Agmatine + CO2  (mitochondria)
   Genes: AZIN2

3. Agmatinase (m), EC 3.5.3.11
   Agmatine + H2O → Putrescine + Urea  (mitochondria)
   Genes: AGMAT

4. D-arginine oxidase, perixosomal, EC 1.4.3.3
   D-Arginine + H2O + O2 → 2-Oxoarginine + Hydrogen peroxide + Ammonium  (peroxisome/glyoxysome)
   Genes: DAO

5. Putrescine:oxygen oxidoreductase (deaminating), EC 1.4.3.10, 1.4.3.6, 1.4.3.22
   H2O + O2 + Putrescine → 4-Aminobutanal + Hydrogen peroxide + Ammonium  (cytosol)
   Genes: AOC1 or AOC2 or AOC3 or AOC2

6. D-ornithine oxidase, perixosomal, EC 1.4.3.3
   H2O + O2 + D-Ornithine → 5-Amino-2-oxopentanoate + Hydrogen peroxide + Ammonium  (peroxisome/glyoxysome)
   Genes: DAO

7. Arginine deiminase, EC 3.5.3.6
   L-Arginine + H2O → L-Citrulline + Ammonium  (cytosol)

8. L-Ornithine Carboxy-Lyase (Putrescine-Forming)
   H+ + Ornithine → CO2 + Putrescine  (extracellular space)
   Genes: ODC1

9. L glutamate 5 semialdehyde dehydratase  reversible  mitochondrial
   L-Glutamate 5-semialdehyde ⇌ 1-Pyrroline-5-carboxylate + H2O + H+  (mitochondria)

10. Pyrroline-5-carboxylate reductase, mitochondria, EC 1.5.1.2
   1-Pyrroline-5-carboxylate + 2 H+ + NADPH → NADP+ + L-Proline  (mitochondria)
   Genes: PYCR1 or PYCR1

11. Proline dehydrogenase (m), EC 1.5.-.-, 1.5.99.8
   FAD + L-Proline → 1-Pyrroline-5-carboxylate + FADH2 + H+  (mitochondria)
   Genes: PRODH

12. Pyrroline-5-carboxylate reductase (m), EC 1.5.1.2, 1.5.99.8
   1-Pyrroline-5-carboxylate + 2 H+ + NADH → NAD+ + L-Proline  (mitochondria)
   Genes: PYCR1 or PYCR1

13. L-Proline, 2-Oxoglutarate:Oxygen Oxidoreductase (4-Hydroxylating)
   2-Oxoglutarate + O2 + L-Proline → Trans 4 Hydroxy L proline + CO2 + Succinate  (mitochondria)
   Genes: P4HA2 or P4HA1 or P4HA3

14. L hydroxyproline dehydrogenase  NAD   mitochondrial, EC 1.5.1.2, 1.5.1.12
   Trans 4 Hydroxy L proline + NAD+ ⇌ L 1 Pyrroline 3 hydroxy 5 carboxylate + 2 H+ + NADH  (mitochondria)
   Genes: PYCR2 or PYCR1

15. L 1 Pyrroline 3 hydroxy 5 carboxylate spontaneous conversion to L 4 Hydroxyglutamate semialdehyde  mitochondrial
   L 1 Pyrroline 3 hydroxy 5 carboxylate + H2O + H+ ⇌ L 4 Hydroxyglutamate semialdehyde  (mitochondria)

16. L 4 hydroxyglutamate semialdehyde dehydrogenase  mitochondrial, EC 1.2.1.88
   L 4 Hydroxyglutamate semialdehyde + H2O + NAD+ → L erythro 4 Hydroxyglutamate + 2 H+ + NADH  (mitochondria)
   Genes: ALDH4A1 or ALDH4A1

17. L-erythro-4-Hydroxyglutamate:2-oxoglutarate aminotransferase 2, mitochondrial
   L erythro 4 Hydroxyglutamate + Oxaloacetate → 4 Hydroxy 2 oxoglutarate + L-Aspartate  (mitochondria)
   Genes: GOT2

18. 2-dehydro-3-deoxy-phosphogluconate aldolase, mitochondrial, EC 4.1.3.16, 4.1.3.42
   4 Hydroxy 2 oxoglutarate ⇌ Glyoxylate + Pyruvate  (mitochondria)

19. L erythro 4 Hydroxyglutamate2 oxoglutarate aminotransferase  mitochondrial, EC 2.6.1.23
   2-Oxoglutarate + L erythro 4 Hydroxyglutamate → 4 Hydroxy 2 oxoglutarate + L-Glutamate  (mitochondria)
   Genes: GOT2

20. L-1-Pyrroline-3-hydroxy-5-carboxylate:NADP+ oxidoreductase Arginine and proline metabolism EC:1.5.1.12, EC 1.2.1.88
   L 1 Pyrroline 3 hydroxy 5 carboxylate + 2 H2O + NADP+ ⇌ L erythro 4 Hydroxyglutamate + H+ + NADPH  (mitochondria)
   Genes: ALDH4A1

21. L 1 pyrroline 3 hydroxy 5 carboxylate dehydrogenase, EC 1.5.1.12, 1.2.1.88
   L 1 Pyrroline 3 hydroxy 5 carboxylate + 2 H2O + NAD+ → L erythro 4 Hydroxyglutamate + H+ + NADH  (mitochondria)
   Genes: ALDH4A1 or ALDH4A1

22. HMR 4783
   Trans 4 Hydroxy L proline + H+ + O2 → L 1 Pyrroline 3 hydroxy 5 carboxylate + 2 H2O  (mitochondria)

23. L hydroxyproline dehydrogenase  NADP   mitochondrial, EC 1.5.1.2, 1.5.1.12
   Trans 4 Hydroxy L proline + NADP+ → L 1 Pyrroline 3 hydroxy 5 carboxylate + 2 H+ + NADPH  (mitochondria)
   Genes: PYCR2 or PYCR1

24. 5  methylthioadenosine phosphorylase, EC 2.4.2.28
   5-Methylthioadenosine + Phosphate → 5-Methylthio-5-deoxy-D-ribose 1-phosphate + Adenine  (cytosol)
   Genes: MTAP

25. 5-methylthioribose-1-phosphate isomerase, EC 5.3.1.23
   5-Methylthio-5-deoxy-D-ribose 1-phosphate ⇌ 5-Methylthio-5-deoxy-D-ribulose 1-phosphate  (cytosol)

26. 5-Methylthio-5-deoxy-D-ribulose 1-phosphate dehydratase, EC 4.2.1.109
   5-Methylthio-5-deoxy-D-ribulose 1-phosphate → 2,3-diketo-5-methylthio-1-phosphopentane + H2O  (cytosol)

27. 2,3-diketo-5-methylthio-1-phosphopentane degradation reaction
   2,3-diketo-5-methylthio-1-phosphopentane + H2O + O2 → 2-keto-4-methylthiobutyrate + Formate + 2 H+ + Phosphate  (cytosol)

28. L-Arginine,NADPH:oxygen oxidoreductase (N-(omega)-hydroxyarginine-forming), EC 1.14.13.39
   L-Arginine + H+ + NADPH + O2 → H2O + NADP+ + N-(omega)-Hydroxyarginine  (cytosol)
   Genes: NOS3 or NOS2P2 or NOS1 or NOS2 or NOS2 or NOS2P1

29. Nitric Oxide Synthase (No Forming)
   NADPH + N-(omega)-Hydroxyarginine + O2 → L-Citrulline + H2O + H+ + NADP+ + Nitric oxide  (cytosol)
   Genes: NOS3 or NOS2P2 or NOS1 or NOS2 or NOS2 or NOS2P1

30. Nitric Oxide Synthase (NO forming), EC 1.14.13.39
   NADPH + 2 N-(omega)-Hydroxyarginine + 2 O2 → 2 L-Citrulline + 2 H2O + H+ + NADP+ + 2 Nitric oxide  (cytosol)
   Genes: NOS2 or NOS1 or NOS3

31. Putrescine acetyltransferase, EC 2.3.1.57
   Acetyl-CoA + Putrescine → N Acetylputrescine + CoA + H+  (cytosol)
   Genes: SAT1 or SAT2

32. N acetylputrescine oxygen oxireductase  deaminating, EC 1.4.3.4
   N Acetylputrescine + H2O + O2 → Hydrogen peroxide + N4 Acetylaminobutanal + Ammonium  (cytosol)
   Genes: MAOA or MAOB

33. N4 AcetylaminobutanalNAD oxidoreductase, EC 1.2.1.3
   H2O + N4 Acetylaminobutanal + NAD+ → 4 Acetamidobutanoate + 2 H+ + NADH  (cytosol)
   Genes: ALDH1A2 or ALDH7A1 or ALDH1A1 or ALDH3A2 or ALDH1A2 or ALDH9A1 or ALDH1A2

34. L-Arginine, NADPH:Oxygen Oxidoreductase (Nitric-Oxide-Forming)
   L-Arginine + 2 NADPH + 2 O2 → L-Citrulline + 2 H2O + 2 NADP+ + Nitric oxide  (cytosol)
   Genes: NOS2 or NOS1 or NOS3

35. Trans-4-Hydroxy-L-proline:NAD+ 5-oxidoreductase Arginine and proline metabolism EC:1.5.1.2, EC 1.5.1.12
   Trans 4 Hydroxy L proline + NAD+ ⇌ L 1 Pyrroline 3 hydroxy 5 carboxylate + 2 H+ + NADH  (cytosol)
   Genes: PYCR2 or PYCR1

36. L hydroxyproline reductase  NADP, EC 1.5.1.2, 1.5.1.12
   L 1 Pyrroline 3 hydroxy 5 carboxylate + 2 H+ + NADPH ⇌ Trans 4 Hydroxy L proline + NADP+  (cytosol)
   Genes: PYCR2 or PYCR1

37. HMR 4782
   Trans 4 Hydroxy L proline + H+ + O2 → L 1 Pyrroline 3 hydroxy 5 carboxylate + 2 H2O  (cytosol)

38. Pyrroline-5-carboxylate reductase, EC 1.5.1.2
   1-Pyrroline-5-carboxylate + 2 H+ + NADPH → NADP+ + L-Proline  (cytosol)
   Genes: PYCR2 or PYCR3 or PYCR1

39. Proline dehydrogenase, EC 1.5.-.-, 1.5.99.8
   FAD + L-Proline → 1-Pyrroline-5-carboxylate + FADH2 + H+  (cytosol)
   Genes: PRODH2

40. Prolyl 4-hydroxylase, EC 1.14.11.2
   2-Oxoglutarate + O2 + L-Proline → Trans 4 Hydroxy L proline + CO2 + Succinate  (cytosol)
   Genes: P4HA2 or P4HA1 or P4HA3